Pyridoxal 5'-phosphate biosynthesis in Pyrobaculum arsenaticum (strain DSM 13514 / JCM 11321 / PZ6)

Class: Cofactor biosynthesis

Member: Pyridoxal 5'-phosphate synthase subunit PdxS, gene pdxS (Pars_0228), UniProt A4WHH6, EC 4.3.3.6
  aldehydo-D-ribose 5-phosphate + D-glyceraldehyde 3-phosphate + L-glutamine = pyridoxal 5'-phosphate + L-glutamate + phosphate + 3 H2O + H(+) [RHEA:31507]
  Function: Catalyzes the formation of pyridoxal 5'-phosphate from ribose 5-phosphate (RBP), glyceraldehyde 3-phosphate (G3P) and ammonia. The ammonia is provided by the PdxT subunit. Can also use ribulose 5-phosphate and dihydroxyacetone phosphate as substrates, resulting from enzyme-catalyzed isomerization of RBP and G3P, respectively.
  Evidence for the pathway: by sequence model
Member: Pyridoxal 5'-phosphate synthase subunit PdxT, gene pdxT (Pars_0227), UniProt A4WHH5, EC 4.3.3.6, 3.5.1.2
  aldehydo-D-ribose 5-phosphate + D-glyceraldehyde 3-phosphate + L-glutamine = pyridoxal 5'-phosphate + L-glutamate + phosphate + 3 H2O + H(+) [RHEA:31507]
  L-glutamine + H2O = L-glutamate + NH4(+) [RHEA:15889]
  Function: Catalyzes the hydrolysis of glutamine to glutamate and ammonia as part of the biosynthesis of pyridoxal 5'-phosphate. The resulting ammonia molecule is channeled to the active site of PdxS.
  Evidence for the pathway: by sequence model
